Relations of Homo sapiens CTDSP1 in Comparative Toxicogenomics Database, through Pathway Commons
Pathway Commons computed the links between genes from records about chemicals. Many just mean that two genes share a chemical or a treatment in the cited papers.

CTDSP1 has its expression controlled by NOG [PMID 27188386].
CTDSP1 is affected by Arsenic Trioxide [PMID 26705709]; Delta(9)-tetrahydrocannabinol [PMID 32103029]; Silver [PMID 26014281]; acrolein [PMID 32699268]; acrylamide [PMID 28959563, 32763439]; afimoxifene [PMID 21233418]; aflatoxin B1 [PMID 27153756]; alpha-pinene [PMID 32699268]; aristolochic acid A [PMID 33212167]; benzo[a]pyrene [PMID 27901495]; butanal [PMID 26079696]; cobalt dichloride [PMID 19376846]; copper(II) sulfate [PMID 19549813]; cyclosporin A [PMID 25562108]; diazinon [PMID 22964155]; dorsomorphin [PMID 27188386]; estrogen [PMID 21233418]; ethyl methanesulfonate [PMID 23649840]; iron dichloride [PMID 35984750]; lead(0) [PMID 37386098]; mercury dibromide [PMID 26272509, 27188386]; methyl methanesulfonate [PMID 23649840]; methylarsonous acid [PMID 24625837]; methylmercury chloride [PMID 28001369]; ozone [PMID 28652203, 32699268].
CTDSP1 is affected by p-chloromercuribenzoic acid [PMID 26272509, 27188386]; paracetamol [PMID 21420995, 33387578]; phenylmercury acetate [PMID 26272509, 27188386]; propanal [PMID 26079696]; sodium arsenite [PMID 21281968]; sunitinib [PMID 31533062]; trichostatin A [PMID 28542535]; valproic acid [PMID 29154799]; volatile organic compound [PMID 32699268]; vorinostat [PMID 22083351].